Characterised fungal biosynthetic genes: erinacine A (FunBGCs)

Organism: Hericium erinaceus

Genes, in cluster order
- eriH (ARE72245.1): short-chain dehydrogenase/reductase EriH

References: PMID 28371074